Complex: DNA synthesome complex
Organism: Mus musculus
Source: CORUM 5.0

Subunits:
Lig1
Pcna
Pola1
Pola2
Pold1
Pold2
Pold3
Pold4
Prim1
Prim2
Top1
Top2a